3-oxo-24-ethyl-cholest-5-ene (cpd24045) in ModelSEED biochemistry

formula C29H48O, charge 0, mass 412.0; SMILES CC[C@H](CC[C@@H](C)[C@H]1CC[C@H]2[C@@H]3CC=C4CC(=O)CC[C@]4(C)[C@H]3CC[C@]12C)C(C)C; InChIKey KYOFIJXMVNQYFC-XJZKHKOHSA-N

MetaCyc CPD-13793

Formed in:
- NAD + Sitosterol <=> NADH + H+ + 3-oxo-24-ethyl-cholest-5-ene (rxn23184, EC 1.1.1.145)
Consumed in:
- 3-oxo-24-ethyl-cholest-5-ene <=> 3-oxo-24-ethyl-cholest-4-ene (rxn23185, EC 5.3.3.1)